Pathway figure: Advances in the superhydrophilicity-modified titanium surfaces with antibacterial and pro-osteogenesis properties: A review
Paper: Advances in the superhydrophilicity-modified titanium surfaces with antibacterial and pro-osteogenesis properties: A review. Hanyu Shao, et al. Front Bioeng Biotechnol. 2022;10:1000401. PMC9485881, F3
Candidate Homo sapiens genes, from OCR of the figure and alias matching: CD163, CD84, IL1B, TH, CD4

Caption: Schematic of influence of superhydrophilicity surface on osteogenic immune response. From left to right: the increased attachment of Fn provides more binding sites for integrin β1, which in turn promotes the polarization of macrophages towards M2 by promoting the PI3K/Akt pathway. The superhydrophilic surface up-regulates IL-4, IL-10, and IL-13, promotes the polarization into M2, and promotes M2 phenotype secretion of IL-10, CD206, and CD136, promoting anti-inflammatory effects. The down-regulation of IL-6, TNF-α, and IL-1β inhibited the polarization into M1 polarization, and inhibited the secretion of CD84 and iNOS of the M1 phenotype, inhibiting inflammation. Macrophages activated CD4+T cells, and the superhydrophilic surface promoted the differentiation of CD4+T cells into the anti-inflammatory phenotype Th2 and Treg and inhibited the differentiation into the pro-inflammatory phenotype Th1 and Th17.
